CFDP1 (craniofacial development protein 1)
Signalling relations curated in SPIKE. Organism: Homo sapiens.

Interacts with: SMAD3 (IP) [PMID 15231748, 16189514]; EWSR1 (IP) [PMID 16189514, 16713569]